Reaction: H(+) (MNXM1) + octadecanoate (MNXM236) + 2-octadecanoyl-sn-glycero-3-phosphoethanolamine zwitterion (MNXM34811) = 1,2-distearoylphosphatidylethanolamine (MNXM733922) + H2O (WATER)
Mass and charge balanced.
Compounds:
- H(+) (MNXM1; mnx:PROTON), H, charge 1, SMILES [H+]
- octadecanoate (MNXM236; chebi:25629), C18H35O2, charge -1, SMILES CCCCCCCCCCCCCCCCCC(=O)[O-]
- 2-octadecanoyl-sn-glycero-3-phosphoethanolamine zwitterion (MNXM34811; chebi:133144), C23H48NO7P, charge 0, SMILES CCCCCCCCCCCCCCCCCC(=O)O[C@H](CO)COP(=O)([O-])OCC[NH3+]
- 1,2-distearoylphosphatidylethanolamine (MNXM733922; chebi:47764), C41H82NO8P, charge 0, SMILES CCCCCCCCCCCCCCCCCC(=O)OCC(COP(=O)(O)OCCN)OC(=O)CCCCCCCCCCCCCCCCC
- H2O (WATER; mnx:WATER), H2O, charge 0, SMILES [H]O[H]

The same reaction in each source database:
- BiGG: 2-Acyl-sn-glycero-3-phosphoethanolamine (n-C18:0) + H+ + Octadecanoate (n-C18:0) = H2O H2O + Phosphatidylethanolamine (dioctadecanoyl, n-C18:0)
- VMH: h + octadecanoate (n-C18:0) + 2-Acyl-sn-glycero-3-phosphoethanolamine (n-C18:0) => Water + phosphatidylethanolamine (dioctadecanoyl, n-C18:0)

Names: Phospholipase A1 (phosphatidylethanolamine, n-C18:0) (periplasm); phospholipase A1
EC numbers: 3.1.1.32 (phospholipase A1)
Source identifiers: BiGG PLIPA1E180, BiGG PLIPA1E180pp, VMH PLIPA1E180rev
MetaNetX MNXR146078
